Organism: Escherichia coli O17:K52:H18 (strain UMN026 / ExPEC)

Member: L-fucose mutarotase, gene fucU (ECUMN_3133), UniProt B7N738, EC 5.1.3.29
  alpha-L-fucose = beta-L-fucose [RHEA:25580]
  Location: Cytoplasm
  Function: Involved in the anomeric conversion of L-fucose.
  Evidence for the pathway: by sequence model

Pathway: L-fucose metabolism (carbohydrate metabolism) in Escherichia coli O17:K52:H18 (strain UMN026 / ExPEC).
